Pathway: lipopolysaccharide biosynthesis
Organism: Shewanella woodyi (strain ATCC 51908 / MS32)

Class: Bacterial outer membrane biogenesis

Member: 2-dehydro-3-deoxyphosphooctonate aldolase, gene kdsA (Swoo_3674), UniProt B1KDA1, EC 2.5.1.55
  D-arabinose 5-phosphate + phosphoenolpyruvate + H2O = 3-deoxy-alpha-D-manno-2-octulosonate-8-phosphate + phosphate [RHEA:14053]
  Location: Cytoplasm
  Evidence for the pathway: by sequence model
Member: 8-amino-3,8-dideoxy-manno-octulosonate cytidylyltransferase, gene kdsB (Swoo_2182), UniProt B1KDR7, EC 2.7.7.90
  8-amino-3,8-dideoxy-alpha-D-manno-octulosonate + CTP = CMP-8-amino-3,8-dideoxy-alpha-D-manno-oct-2-ulosonate + diphosphate [RHEA:49284]
  Location: Cytoplasm
  Evidence for the pathway: by sequence model
